# Kigelinone
KEGG compound C10362

Properties:
  Formula: C14H10O5
  Exact mass: 258.0528
  Mol weight: 258.23

Cross-references:
  CAS: 80931-34-6
  PubChem: 12548
  KNApSAcK: C00002833
  NIKKAJI: J791.524A
